Cholesterol biosynthesis in Danio rerio (Zebrafish) (Brachydanio rerio)

Class: Steroid biosynthesis

Member: 7-dehydrocholesterol reductase, gene dhcr7, UniProt Q7SXF1, EC 1.3.1.21
  7-dehydrocholesterol + NADPH + H(+) => cholesterol + NADP(+) [RHEA:23984]
  7-dehydrodesmosterol + NADPH + H(+) => desmosterol + NADP(+) [RHEA:46740]
  Location: Endoplasmic reticulum membrane; Multi-pass membrane protein
  Evidence for the pathway: by similarity
Member: Diphosphomevalonate decarboxylase, gene mvd, UniProt Q5U403, EC 4.1.1.33
  (R)-5-diphosphomevalonate + ATP = isopentenyl diphosphate + ADP + CO2 + phosphate [RHEA:23732]
  Location: Cytoplasm
  Evidence for the pathway: curator inference
